Gene expression levels of central carbon metabolic pathways
Metabolic engineering and transcriptomic analysis of Saccharomyces cerevisiae producing p-coumaric acid from xylose. Gheorghe M. Borja, et al. Microb Cell Fact. 2019;18:191. PMC6833135, F3

Gene expression levels of central carbon metabolic pathways. Tricarboxylic acid (TCA) cycle, glyoxylate pathway, gluconeogenesis, glycogenesis and pentose phosphate pathway (PPP) are presented. The comparative analysis includes the log2 fold-change (log2FC) xylose/glucose under carbon limitation conditions. The green label indicates overexpressed enzymes, “fbr” indicates feedback-resistant

Possible Homo sapiens genes, matched automatically to the figure's text: PGM1, PGM2, TPI1, TH, ADH4, ENO2, ADH5, MDH2, MAL, CIT, ACO1, ACO2, IDH1, IDH2, NATP
